homocysteine S-methyltransferase
Rhea reaction RHEA:26337

Enzyme classification: EC 2.1.1.10, homocysteine S-methyltransferase
Equation: S-methyl-L-methionine + L-homocysteine = 2 L-methionine + H(+)
Participants:
- S-methyl-L-methionine [S-methyl-L-methionine zwitterion]: CHEBI:58252; formula C6H14NO2S, charge 1; SMILES C[S+](C)CC[C@H]([NH3+])C(=O)[O-]
- L-homocysteine [L-homocysteine zwitterion]: CHEBI:58199; formula C4H9NO2S, charge 0; SMILES [NH3+][C@@H](CCS)C(=O)[O-]
- 2 x L-methionine [L-methionine zwitterion]: CHEBI:57844; formula C5H11NO2S, charge 0; SMILES CSCC[C@H]([NH3+])C(=O)[O-]
- H(+) [hydron]: CHEBI:15378; formula H, charge 1; SMILES [H+]
Reaction SMILES (left to right): C[S+](C)CC[C@H]([NH3+])C(=O)[O-].[NH3+][C@@H](CCS)C(=O)[O-]>>CSCC[C@H]([NH3+])C(=O)[O-].CSCC[C@H]([NH3+])C(=O)[O-].[H+]
Status: approved, chemically balanced.
Gene Ontology function: GO:0061627 S-methylmethionine-homocysteine S-methyltransferase activity
Cross-references: EcoCyc MMUM-RXN; MetaCyc MMUM-RXN; Reactome R-HSA-5696838.3; KEGG R11063

Enzymes curated in Swiss-Prot (17 proteins, 10 organisms):
- Arabidopsis thaliana (Mouse-ear cress): HMT3, Homocysteine S-methyltransferase 3 (Q8LAX0; experimental; PMID:11309147); HMT-2, Homocysteine S-methyltransferase 2 (Q9M1W4; experimental; PMID:10747987); HMT-1, Homocysteine S-methyltransferase 1 (Q9SDL7; experimental; PMID:10747987)
- Brassica oleracea var. italica (Broccoli): HMT1, Homocysteine S-methyltransferase 1 (A4ZGQ8; experimental; PMID:17391716)
- Homo sapiens (Human): BHMT2, S-methylmethionine--homocysteine S-methyltransferase BHMT2 (Q9H2M3; experimental; PMID:18230605)
- Mus musculus (Mouse): Bhmt2, S-methylmethionine--homocysteine S-methyltransferase BHMT2 (Q91WS4; experimental; PMID:18230605)
- Bacillus subtilis (strain 168): yitJ, Bifunctional homocysteine S-methyltransferase/5,10-methylenetetrahydrofolate reductase (O06745); ybgG, Homocysteine S-methyltransferase YbgG (O31463)
- Escherichia coli (strain K12): mmuM, Homocysteine S-methyltransferase (Q47690)
- Pongo abelii (Sumatran orangutan) (Pongo pygmaeus abelii): BHMT2, S-methylmethionine--homocysteine S-methyltransferase BHMT2 (Q5RF32)
- Rattus norvegicus (Rat): Bhmt2, S-methylmethionine--homocysteine S-methyltransferase BHMT2 (Q68FT5)
- Saccharomyces cerevisiae (strain ATCC 204508 / S288c) (Baker's yeast): SAM4, Homocysteine S-methyltransferase 2 (Q08985); MHT1, Homocysteine S-methyltransferase 1 (Q12525)
- Zea mays (Maize): HMT-4, Homocysteine S-methyltransferase 4 (Q9FUM7); HMT-3, Homocysteine S-methyltransferase 3 (Q9FUM8); HMT-2, Homocysteine S-methyltransferase 2 (Q9FUM9); HMT-1, Homocysteine S-methyltransferase 1 (Q9FUN0)

Literature: PMID:16667513, PMID:10747987, PMID:11309147, PMID:4861151, PMID:13572358, PMID:14445542
